Magnesium transporter NIPA1 (gene NIPA1, UniProt Q7RTP0, HMDBP11858, locus 15q11.2); also called Non-imprinted in Prader-Willi/Angelman syndrome region protein 1, Spastic paraplegia 6 protein

Organism: Homo sapiens
Specific function: Acts as a Mg(2+) transporter. Can also transport other divalent cations such as Fe(2+), Sr(2+), Ba(2+), Mn(2+) and Co(2+) but to a much less extent than Mg(2+) (By similarity).
Domains: Mg_trans_NIPA (PF05653)

Gene Ontology
Biological process: cell death
Cellular component: integral to membrane; plasma membrane; early endosome
Molecular function: magnesium ion transmembrane transporter activity